Level of organisation: Cellular
Organ: blood plasma
Component: process increased circulating estradiol level (MP:0005182), object 17beta-estradiol (CHEBI:16469), action increased
Upstream events: Increased, circulating estrogen levels; Increased, estradiol (E2) production in ovaries
Downstream events: Estradiol availability, increased; Persistent vaginal cornification; Increased, uterine weight; Precocious puberty; prolonged, estrus cycle
Taxa (evidence): mammals (moderate)
Life stages: Adult, reproductively mature (moderate), Juvenile (moderate)
Sex: Unspecific (high)

Name: Plasma estradiol, increased
Key event 2294, AOP-Wiki

Part of:
- Aromatase induction leading to estrogen receptor alpha activation via increased estradiol (AOP 561, as key event)
- Activation, estrogen receptor alpha leads to persistent vaginal cornification via increased kisspeptin release (AOP 623, as key event)
- Activation, estrogen receptor alpha leads to increased uterine weight via earlier proliferation of cells of the uterine lining (AOP 637, as key event)
- Activation, estrogen receptor alpha leads to precocious puberty via increased kisspeptin release (AOP 639, as key event)
- Activation, estrogen receptor alpha leads to decreased fertility via prolonged estrus cycle (AOP 640, as key event)

How it works:
Increased plasma estradiol (E2) levels are generally due to increased secretion from organs, but can also be caused by birth control pills or hormone replacement therapy. Estradiol is an 18-carbon steroid hormone (Zinn and Schell 2018). In females, ovaries are a major source of estradiol, with production of E2 by the ovaries well-established by the two-cell, two gonadotropin model of steroid biosynthesis (for review see Drummond 2006; Kimura et al. 2007; Palermo 2007; Beevors et al. 2024). Luteinizing hormone stimulates steroid production in theca cells, with follicle-stimulating hormone stimulates steroid production in granulosa cells.
Table 1: List of steroid synthesis enzymes with identifier of enzyme (Uniprot, 2025).
Enzyme | Identifier
Steroidogenic acute regulatory protein, mitochondrial (STAR) |
Cholesterol side-chain cleavage enzyme, mitochondrial (CYP11A) | EC:1.14.15.6
3 beta-hydroxysteroid dehydrogenase (3B-HSD) | EC:1.1.1.145
Steroid 17-alpha-hydroxylase (CYP17A1) | EC:1.14.14.19
17-beta-hydroxysteroid dehydrogenase (17B-HSD) | EC:1.1.1.105
Aromatase (CYP19A1) | EC:1.14.14.14
3-oxo-5-alpha-steroid 4-dehydrogenase 2 (SRD5A2) | EC:1.3.1.22

How it is measured or detected:
Estradiol can be measured via immunoassay, mass spectrometry or Western blotting, with immunoassay the preferred technique (for review of techniques see Rosner et al. 2013). Studies that utilized immunoassay include (Sashida and Johnson 1976; Spears et al. 1998; Li et al. 2008; Murray et al. 2008; Gan et al. 2024), and include commercially available ELISA kits (e.g. Neogen 402110 (non-species specific); ALPCO 11-ESTHU-E01 (human); Cayman Chemical 501890 (non-species specific)). Mention of trade names or commercial products does not constitute endorsement or recommendation for use.

Taxonomic applicability:
Life Stage: Adult, reproductively mature, juveniles.
Sex: Applies to both males and females as both sexes require signalling for hormone pathways.
Taxonomic: Primarily studied in laboratory rodents and humans. Plausible for most mammals due to conserved hormone pathways regulating hypothalamus-pituitary-gonadal axis processes. Plasma estradiol widespread among vertebrates, including mammals (Bondesson et al. 2015), birds (Hanlon et al. 2022), fish (Li et al. 2019), reptiles (Cruz-Cano et al. 2023), and amphibians (Bondesson et al. 2015).

References:
Beevors LI, Sundar S, Foster PA. 2024. Steroid metabolism and hormonal dynamics in normal and malignant ovaries. Essays in Biochemistry 68(4): 491-507.
Bondesson M, Hao R, Lin CY, Williams C, Gustafsson JA. 2015. Estrogen receptor signaling during vertebrate development. Biochimica et Biophysica Acta 1849(2): 142-151.
Cruz-Cano NB, Sanchez-Rivera UA, Alvarez-Rodriguez C, Cardenas-Leon M, Martinez-Torres M. 2023. Sex steroid receptors in the ovarian follicles of the lizard Sceloporus torquatus. Zygote. 31(4): 386-392.
Drummond AE. 2006. The role of steroids in follicular growth. Reproductive Biology and Endocrinology 4:16.
Hanlon C, Ziezold CJ, Bedecarrats GY. 2022. The Diverse Roles of 17β-Estradiol in Non-Gonadal Tissues and Its Consequential Impact on Reproduction in Laying and Broiler Breeder Hens. Frontiers in Physiology 13: 942790.
Kimura S, Matsumoto T, Matsuyama R, Shiina H, Sato T, Takeyama K, Kato S. 2007. Androgen receptor function in folliculogenesis and its clinical implication in premature ovarian failure. Trends in Endocrinology and Metabolism 18(5): 183-189.
Li M, Sun L, Wang D. 2019. Roles of estrogens in fish sexual plasticity and sex differentiation. General and Comparative Endocrinology 277: 9-16.
Murray AA, Swales AK, Smith RE, Molinek MD, Hillier SG, Spears N. 2008. Follicular growth and oocyte competence in the in vitro cultured mouse follicle: effects of gonadotrophins and steroids. MHR-Basic Science of Reproductive Medicine 14(2): 75-83.
Palermo R. 2007. Differential actions of FSH and LH during folliculogenesis. Reproductive BioMedicine Online 15(3): 326-337.
Rosner W, Hankinson SE, Sluss PM, Vesper HW, Wierman ME. 2013. Challenges to the measurement of estradiol: an endocrine society position statement. The Journal of Clinical Endocrinology and Metabolism. 98(4): 1376-1387.
Sashida T, Johnson DC. 1976. Stimulation of the estrogen synthesizing system of the immature rat ovary by exogenous and endogenous gonadotropins. Steroids 27(4): 469-79.
Spears N, Murray AA, Allison V, Boland NI, Gosden RG. 1998. Role of gonadotrophins and ovarian steroids in the development of mouse follicles in vitro. Journal of Reproduction and Fertility 113(1): 19-26.
The UniProt Consortium. UniProt: the Universal Protein Knowledgebase in 2025. https://www.uniprot.org/ (retrieved 2 November 2025).
Zinn S, Schnell M. 2018. Flexibility at the Fringes: Conformations of the Steroid Hormone β-Estradiol. ChemPhysChem 19(21): 2915-2920.
NOTE: Italics indicate edits from John Frisch January 2026. A full list of updates can be found in the Change Log on the View History page.